Hexose transporter HXT9 (HXT9, YJL219W, UniProt P40885)

Organism: Saccharomyces cerevisiae S288C
Location: Membrane; Multi-pass membrane protein
General function: Involved in transmembrane transporter activity
Specific function: Probable glucose transporter

Metabolites
D-Galactose; D-Glucose; D-Fructose; hydron; D-Mannose

Gene Ontology
Component: cell part; membrane; membrane part; intrinsic to membrane; integral to membrane
Function: transporter activity; transmembrane transporter activity; substrate-specific transmembrane transporter activity
Process: transmembrane transport; establishment of localization; transport

References
PMID 7725802, PMID 8641269, PMID 16847258